Centrosome;Golgi apparatus
Organism: Homo sapiens
Source: HPA subcellular, additional location

Members (3):
1. FCMR, NUBP1, ZNF280D